One subsystem of Published model iMP429_fixed, a genome-scale metabolic model of an organism that the file does not name: 6 reactions and 7 genes.
The model file names no subsystems; reactions are grouped by the subsystem or pathway that their identifiers have in BiGG, VMH, KEGG or MetaCyc, so a group may be only a fragment of its pathway.

1. phosphoglycerate dehydrogenase, EC 1.1.1.95
   3-Phospho-D-glycerate + NAD+ → 3-Phosphohydroxypyruvate + H+ + NADH  (cytosol)
   Genes: stu1527

2. phosphoserine transaminase, EC 2.6.1.52
   3-Phosphohydroxypyruvate + L-Glutamate → 2-Oxoglutarate + O-Phospho-L-serine  (cytosol)
   Genes: stu1529

3. phosphoserine phosphatase L serine, EC 3.1.3.3
   H2O + O-Phospho-L-serine → phosphate + L-Serine  (cytosol)
   Genes: stu1519

4. glycine hydroxymethyltransferase, reversible, EC 2.1.2.1
   L-Serine + 5,6,7,8-Tetrahydrofolate ⇌ Glycine + H2O + 5,10-Methylenetetrahydrofolate  (cytosol)
   Genes: stu0755

5. L serine deaminase, EC 4.3.1.15, 4.3.1.17, 4.3.1.19
   L-Serine → Ammonium + pyruvate  (cytosol)
   Genes: stu1316 and stu1317

6. D serine deaminase, EC 4.3.1.18
   D-Serine → Ammonium + pyruvate  (cytosol)
   Genes: stu0150

Subsystem: Glycine and Serine Metabolism